# Glutamate--cysteine ligase (GSH1, YJL101C, UniProt P32477); also called Gamma-ECS, GCS, Gamma-glutamylcysteine synthetase

Organism: Saccharomyces cerevisiae S288C
EC: 6.3.2.2
General function: Involved in glutamate-cysteine ligase activity
Specific function: ATP + L-glutamate + L-cysteine = ADP + phosphate + gamma-L-glutamyl-L-cysteine

## Pathways
Glutathione metabolism (PW002395); Glutathione metabolism (ec00480)

## Reactions
L-Glutamic acid + L-Cysteine + Adenosine triphosphate => ADP + phosphate + hydron + Gamma-Glutamylcysteine
Adenosine triphosphate + L-Glutamic acid + L-Cysteine => phosphate + Gamma-Glutamylcysteine + hydron + ADP

## Metabolites
L-Cysteine; Adenosine triphosphate; Gamma-Glutamylcysteine; L-Glutamic acid; hydron; phosphate; ADP

## Gene Ontology
Function: glutamate-cysteine ligase activity; catalytic activity; ligase activity; ligase activity, forming carbon-nitrogen bonds; acid-amino acid ligase activity
Process: peptide metabolic process; glutathione metabolic process; glutathione biosynthetic process; metabolic process; cellular metabolic process

## References
PMID 1687097, PMID 8100487, PMID 7483851, PMID 8641269, PMID 14562106, PMID 18407956